# hsa-miR-615-5p

Organism: Homo sapiens
Source: miRTarBase
Content: experimentally tested microRNA to target interactions; genes are those of the organism named

Repressed targets with strong evidence (2):
- IGF2 (insulin like growth factor 2): Luciferase reporter assay (site gagaaaagaaggacccca); ELISA, Luciferase reporter assay (site GCAAAGAGAAAAGAAGGACCCCA, GCAAAGAGAAAAGAAGGAGGGGA); PMID 22819824, 24769899
- RAB24 (RAB24, member RAS oncogene family): GFP reporter assay, qRT-PCR, Western blot; PMID 27487123

Weak evidence from HITS-CLIP, PMID 19536157 (13):
- BHLHA15 (basic helix-loop-helix family member a15)
- FLYWCH1 (FLYWCH-type zinc finger 1)
- GDE1 (glycerophosphodiester phosphodiesterase 1)
- H2BC26 (H2B clustered histone 26)
- MAZ (MYC associated zinc finger protein)
- MYO9B (myosin IXB)
- NUP42 (nucleoporin 42)
- RAB11B (RAB11B, member RAS oncogene family)
- SH3PXD2A (SH3 and PX domains 2A)
- SLC22A12 (solute carrier family 22 member 12)
- SPRED3 (sprouty related EVH1 domain containing 3)
- THRA (thyroid hormone receptor alpha)
- VDR (vitamin D receptor)

Weak evidence from HITS-CLIP, PMID 23824327 (6):
- FBLIM1 (filamin binding LIM protein 1)
- FGF19 (fibroblast growth factor 19)
- NMNAT1 (nicotinamide nucleotide adenylyltransferase 1)
- RPH3AL (rabphilin 3A like (without C2 domains))
- WWC2 (WW and C2 domain containing 2)
- ZNF488 (zinc finger protein 488)

Weak evidence from HITS-CLIP, PMID 27418678 (4):
APOL6 TRIM56 AKR7A2 FAM241A

Weak evidence from PAR-CLIP, PMID 20371350 (4):
- RAP1GAP2 (RAP1 GTPase activating protein 2)
- CCDC71L (coiled-coil domain containing 71 like)
- RUNX3 (RUNX family transcription factor 3)
- KDM6B (lysine demethylase 6B)

Weak evidence from PAR-CLIP, PMID 21572407 (1):
- PPIC (peptidylprolyl isomerase C)

Weak evidence from PAR-CLIP, PMID 22012620 (3):
- AGTPBP1 (ATP/GTP binding carboxypeptidase 1)
- TOMM70 (translocase of outer mitochondrial membrane 70)
- GJB7 (gap junction protein beta 7)

Weak evidence from PAR-CLIP, PMID 23446348 (1):
- IFNAR1 (interferon alpha and beta receptor subunit 1)

Weak evidence from PAR-CLIP, PMID 23592263 (15):
COMMD5, CPNE5, G3BP1, GZMM, HSD11B1L, IP6K1, KCNH1, MAP3K9, NACC1, NFIC, PLEKHM2, SDF4, TBC1D25, UBE2S, ZNF426

Weak evidence from PAR-CLIP, PMID 26701625 (17):
MSN, CDS2, MEF2D, ZC3H7B, NLGN2, CENPO, ZBTB7B, ELFN2, RNF40, SNCG, MIDN, CDKN1A, ARC, MSX2, C8orf58, NTSR1, CAPN15

Weak evidence from PAR-CLIP, PMID 27292025 (4):
- UBQLN4 (ubiquilin 4)
- RNF24 (ring finger protein 24)
- FIBCD1 (fibrinogen C domain containing 1)
- NFIX (nuclear factor I X)
